Organism: Homo sapiens

Steps (the source gives no order; links and order are inferred where one step's product is used by another):

1.
hageman factor fragment hff (F12) -> F XIIa
Takes place in: extracellular region
Catalyst: collagen IV
Activators (+): the process response to wounding
Where:
  collagen IV = complex of collagen type IV alpha 6 (COL4A6), collagen type IV alpha 5 (COL4A5), collagen type IV alpha 3 (COL4A3), collagen type IV alpha 1 (COL4A1), collagen type IV alpha 4 (COL4A4), collagen type IV alpha 2 (COL4A2)
Followed by: step 4, step 2

2.
prekallikrein B -> onokrein p (KLKB1)
Takes place in: extracellular region
Catalyst: F XIIa
Negative regulators: C1 inhibitor (SERPING1)
Followed by: step 8, step 3

3.
hageman factor fragment hff (F12) -> F XIIa
Takes place in: extracellular region
Catalyst: onokrein p (KLKB1)
Negative regulators: C1 inhibitor (SERPING1)
Followed by: step 4, step 2

4.
activated blood-coagulation factor xi (F11) -> F XIa
Takes place in: extracellular region
Catalyst: calcium | F XIIa
Negative regulators: antithrombin III (SERPINC1)
Followed by: step 5

5.
F IX (F9) -> F IXa
Takes place in: extracellular region
Catalyst: calcium | F XIa
Negative regulators: antithrombin III (SERPINC1)
Followed by: step 6, step 7

6.
F VIII (F8) -> F VIIIa
Takes place in: extracellular region
Catalyst: F IXa | calcium [cytoplasm]
Followed by: step 10

7.
F X (F10) -> F Xa
Takes place in: extracellular region
Catalyst: F IXa | calcium [cytoplasm]
Followed by: step 10

8.
HK (KNG1) -> HKa
Takes place in: extracellular region
Catalyst: onokrein p (KLKB1)

9.
Outputs: PF3
Takes place in: extracellular region
Catalyst: collagen IV
Followed by: step 10

10. Complex assembly
PF3 + F Xa + F VIIIa -> F Xa/F VIIIa/PF3
Takes place in: extracellular region
Where:
  F Xa/F VIIIa/PF3 = complex of F Xa, F VIIIa, PF3
Followed by: step 11

11. Complex assembly
F Xa/F VIIIa/PF3 + F Va -> F Xa/F VIIIa/PF3/F Va
Takes place in: extracellular region
Where:
  F Xa/F VIIIa/PF3/F Va = complex of F Xa, F VIIIa, F Va, PF3
Followed by: step 12

12.
Prothrombin -> thrombofort (F2)
Takes place in: extracellular region
Catalyst: F Xa/F VIIIa/PF3/F Va
Followed by: step 15, step 13, step 16

13. Complex assembly
PAR1 (F2R) + thrombofort (F2) [extracellular region] -> Thrombin/Thrombin receptor
Where:
  Thrombin/Thrombin receptor = complex of thrombofort (F2), PAR1 (F2R)
Followed by: step 14

14.
Protein C/Protein S -> Protein C/Protein S {active}
Takes place in: extracellular region
Catalyst: Thrombin/Thrombin receptor
Where:
  Protein C/Protein S = complex of activated blood coagulation factor xiv (PROC), Protein S (PROS1)
  Protein C/Protein S {active} = complex of activated blood coagulation factor xiv (PROC), Protein S (PROS1)
Followed by: step 15

15.
F V (F5) -> F Va
Takes place in: extracellular region
Catalyst: thrombofort (F2)
Negative regulators: Protein C/Protein S {active}
Followed by: step 11

16. Complex assembly
thrombofort (F2) + Fibrinogen -> Thrombin/Fibrin
Takes place in: extracellular region
Negative regulators: antithrombin III (SERPINC1)
Where:
  Fibrinogen = complex of fibrinogen gamma polypeptide (FGG), fibrinogen B beta polypeptide (FGB), fibrinogen A alpha polypeptide (FGA)
  Thrombin/Fibrin = complex of thrombofort (F2), fibrin

Genes (23): COL4A1, COL4A2, COL4A3, COL4A4, COL4A5, COL4A6, F10, F11, F12, F2, F2R, F5, F8, F9, FGA, FGB, FGG, KLKB1, KNG1, PROC, PROS1, SERPINC1, SERPING1

Pathway: intrinsic prothrombin activation pathway
BioCarta (as imported by the Pathway Interaction Database) intrinsicpathway